Kinetic measurements of one enzymatic reaction
Escherichia coli: dihydroorotate dehydrogenase (quinone) (EC 1.3.5.2), pyrD (P0A7E1). Source: Insight into the chemistry of flavin reduction and oxidation in Escherichia coli dihydroorotate dehydrogenase obtained by rapid reaction studies (PMID 11284694).
  - forward direction; cofactor Riboflavin-5-phosphate
  - reverse direction; cofactor Riboflavin-5-phosphate

Reaction: Reduced DHOD-orotate complex <-> Orotate + Reduced DHOD (SABIO-RK)